Pathway: D-alanine biosynthesis
Organism: Campylobacter concisus (strain 13826)

Class: Amino-acid biosynthesis

Sub-pathway: D-alanine from L-alanine
Step 1 of 1: Alanine racemase, gene alr (Ccon26_06350), UniProt A7ZCL1, EC 5.1.1.1
  L-alanine = D-alanine [RHEA:20249]
  Cofactors: pyridoxal 5'-phosphate
  Function: Catalyzes the interconversion of L-alanine and D-alanine. May also act on other amino acids.
  Evidence for the pathway: by sequence model
